Pectobacterium phage endonuclease
KEGG ortholog K27563
